MNXR187039: erythromycin export

Reaction: Erythromycins [side 1] = Erythromycins [side 2]
Mass and charge balanced. Transport between compartments.
Compounds:
- Erythromycins (MNXM1101088; seedM:cpd36816)

The same reaction in each source database:
- ModelSEED rxn46730 (erythromycin export): Erythromycins [inside] = Erythromycins [outside]
